Reaction catalysed:
- Endohydrolysis of (1->6)-beta-D-galactosidic linkages in arabinogalactan proteins and (1->3):(1->6)-beta-galactans to yield galactose and beta-(1->6)-galactaobiose as the final products

Swiss-Prot proteins (1 in 1 organisms):
- Trichoderma viride (Hypocrea rufa): 6GAL (Q76FP5)

This is EC 3.2.1.164, galactan endo-1,6-beta-galactosidase.
Other names: endo-1,6-beta-galactanase; endo-beta-(1->6)-galactanase
Class: Hydrolases (EC 3.-.-.-) > Glycosylases (EC 3.2.-.-) > Glycosidases, i.e. enzymes hydrolyzing O- and S-glycosyl compounds (EC 3.2.1.-)
Comments:
- Specifically hydrolyzes 1,6-beta-D-galactooligosaccharides with a degree of polymerization (DP) higher than 3, and their acidic derivatives with 4-O-methylglucosyluronate or glucosyluronate groups at the non-reducing terminals.
- 1,3-beta-D- and 1,4-beta-D-galactosyl residues cannot act as substrates.
- Can also hydrolyze alpha-L-arabinofuranosidase-treated arabinogalactan protein (AGP) extracted from radish roots.
- AGPs are thought to be involved in many physiological events, such as cell division, cell expansion and cell death.
